Carrageenan (part 1 of 2)
Rattus norvegicus, Comparative Toxicogenomics Database, MeSH D002351

Carrageenan results in increased expression of protein:
- Cma1, Mmp9, Pecam1, Tnf (PMID 18429935)
- Apcs, Il1b, Il6 (PMID 22330755)
- Crp, Rela (PMID 34789018)
- Hspa1a, Nos2 (PMID 15860553)
- Icam1, Selp (PMID 11181422)
- Fos (PMID 11164833)
- Klk1c3 (PMID 28844677)
- Mpo (PMID 25451575)
- Ngf (PMID 10653021)
- Ptges (PMID 17258197)
- Ptgs2 (PMID 10101034)

Carrageenan results in increased expression of mRNA:
- Il1b, Mapk14, Mpo, Nfkb1, Stat3, Tnf (PMID 34789018)
- Icam1, Nos2, Vcam1 (PMID 27803785)
- Il10 (PMID 19735303)
- Ptgs2 (PMID 17258197)

Carrageenan results in increased secretion of protein:
- Il10, Il1b, Il6, Tnf (PMID 11181422)
- Cxcl2, CXCL8 (PMID 21549112)

Carrageenan results in decreased expression of protein:
- Hmox1, Nqo1 (PMID 28844677)
- Alb (PMID 34789018)

Carrageenan results in increased activity of protein:
- Mpo (PMID 15860553)
- Nos2 (PMID 9890637)
- Ptges2 (PMID 19934399)

Carrageenan results in decreased expression of mRNA:
- Hmox1, Nfe2l2 (PMID 34789018)

Carrageenan results in decreased activity of protein:
- Cat (PMID 28844677)

Carrageenan affects the localization of protein:
- Nfe2l2 (PMID 28844677)

Carrageenan results in increased localization of protein:
- Rela (PMID 21549112)

Interactions in context:
- caffeic acid phenethyl ester inhibits the reaction [Carrageenan results in decreased expression of ALB protein] (PMID 34789018)
- Indomethacin inhibits the reaction [Carrageenan results in decreased expression of ALB protein] (PMID 34789018)
- caffeic acid phenethyl ester inhibits the reaction [Carrageenan results in decreased activity of CAT protein] (PMID 34789018)
- Indomethacin inhibits the reaction [Carrageenan results in decreased activity of CAT protein] (PMID 34789018)
- procyanidin B2 inhibits the reaction [Carrageenan results in decreased activity of CAT protein] (PMID 28844677)
- isoquercitrin inhibits the reaction [Carrageenan results in increased expression of CCL5 protein] (PMID 14654164)
- Quercetin inhibits the reaction [Carrageenan results in increased expression of CCL5 protein] (PMID 14654164)
- adelmidrol inhibits the reaction [Carrageenan results in increased expression of CMA1 protein] (PMID 18429935)
- caffeic acid phenethyl ester inhibits the reaction [Carrageenan results in increased expression of CRP protein] (PMID 34789018)
- Indomethacin inhibits the reaction [Carrageenan results in increased expression of CRP protein] (PMID 34789018)
- IMMLG5521 inhibits the reaction [Carrageenan results in increased secretion of CXCL2 protein] (PMID 21549112)
- isoquercitrin inhibits the reaction [Carrageenan results in increased expression of CXCL2 protein] (PMID 14654164)
- IMMLG5521 inhibits the reaction [Carrageenan results in increased secretion of CXCL8 protein] (PMID 21549112)
- 3-(1,2,5,6-tetrahydropyrid-4-yl)pyrrolo(3,2-b)pyrid-5-one inhibits the reaction [Carrageenan results in increased expression of FOS protein] (PMID 1327382)
- Flurbiprofen inhibits the reaction [Carrageenan results in increased expression of FOS protein] (PMID 11164833)
- Flurbiprofen promotes the reaction [Urethane inhibits the reaction [Carrageenan results in increased expression of FOS protein]] (PMID 11164833)
- Urethane inhibits the reaction [Carrageenan results in increased expression of FOS protein] (PMID 11164833)
- Urethane inhibits the reaction [Flurbiprofen inhibits the reaction [Carrageenan results in increased expression of FOS protein]] (PMID 11164833)
- caffeic acid phenethyl ester inhibits the reaction [Carrageenan results in decreased expression of HMOX1 mRNA] (PMID 34789018)
- Indomethacin inhibits the reaction [Carrageenan results in decreased expression of HMOX1 mRNA] (PMID 34789018)
- procyanidin B2 inhibits the reaction [Carrageenan results in decreased expression of HMOX1 protein] (PMID 28844677)
- caffeic acid phenethyl ester inhibits the reaction [Carrageenan results in increased expression of ICAM1 protein] (PMID 34789018)
- Carrageenan promotes the reaction [Lipopolysaccharides results in increased expression of ICAM1 mRNA] (PMID 22330755)
- Dexamethasone inhibits the reaction [Carrageenan results in increased expression of ICAM1 mRNA] (PMID 27803785)
- Fluvoxamine inhibits the reaction [Carrageenan results in increased expression of ICAM1 mRNA] (PMID 27803785)
- imisopasem manganese inhibits the reaction [Carrageenan results in increased expression of ICAM1 protein] (PMID 11181422)
- Indomethacin inhibits the reaction [Carrageenan results in increased expression of ICAM1 protein] (PMID 34789018)
- Indomethacin inhibits the reaction [Carrageenan results in increased expression of IL10 mRNA] (PMID 19735303)
- procyanidin B2 inhibits the reaction [Carrageenan results in increased secretion of IL10 protein] (PMID 28844677)
- Thioctic Acid promotes the reaction [Carrageenan results in increased expression of IL10 mRNA] (PMID 19735303)
- 3-methylquercetin inhibits the reaction [Carrageenan results in increased expression of IL1B protein] (PMID 23774260)
- budlein A inhibits the reaction [Carrageenan results in increased secretion of IL1B protein] (PMID 17320857)
- caffeic acid phenethyl ester inhibits the reaction [Carrageenan results in increased expression of IL1B mRNA] (PMID 34789018)
- caffeic acid phenethyl ester inhibits the reaction [Carrageenan results in increased expression of IL1B protein] (PMID 34789018)
- Carrageenan promotes the reaction [Lipopolysaccharides results in increased expression of IL1B mRNA] (PMID 22330755)
- Dexamethasone inhibits the reaction [Carrageenan results in increased expression of IL1B protein] (PMID 23872256)
- imisopasem manganese inhibits the reaction [Carrageenan results in increased expression of IL1B protein] (PMID 11181422)
- IMMLG5521 inhibits the reaction [Carrageenan results in increased secretion of IL1B protein] (PMID 21549112)
- Indomethacin inhibits the reaction [Carrageenan results in increased expression of IL1B mRNA] (PMID 34789018)
- Indomethacin inhibits the reaction [Carrageenan results in increased expression of IL1B protein] (PMID 34789018)
- N-(2-hydroxybenzoyl)tyramine inhibits the reaction [Carrageenan results in increased expression of IL1B protein] (PMID 23872256)
- 3-methylquercetin inhibits the reaction [Carrageenan results in increased expression of IL6 protein] (PMID 23774260)
- Carrageenan promotes the reaction [Lipopolysaccharides results in increased expression of IL6 mRNA] (PMID 22330755)
- Diclofenac inhibits the reaction [Carrageenan results in increased expression of IL6 protein] (PMID 24412305)
- imisopasem manganese inhibits the reaction [Carrageenan results in increased expression of IL6 protein] (PMID 11181422)
- procyanidin B2 inhibits the reaction [Carrageenan results in increased secretion of IL6 protein] (PMID 28844677)
- Thiazolidines analog inhibits the reaction [Carrageenan results in increased expression of IL6 protein] (PMID 24412305)
- procyanidin B2 inhibits the reaction [Carrageenan results in increased expression of KLK3 protein] (PMID 28844677)
- caffeic acid phenethyl ester inhibits the reaction [Carrageenan results in increased expression of MAPK14 mRNA] (PMID 34789018)
- Indomethacin inhibits the reaction [Carrageenan results in increased expression of MAPK14 mRNA] (PMID 34789018)
- adelmidrol inhibits the reaction [Carrageenan results in increased expression of MMP9 protein] (PMID 18429935)
- adelmidrol inhibits the reaction [Carrageenan results in increased activity of MPO protein] (PMID 18429935)
- arvelexin analog inhibits the reaction [Carrageenan results in increased expression of MPO protein] (PMID 25451575)
- caffeic acid phenethyl ester inhibits the reaction [Carrageenan results in increased expression of MPO mRNA] (PMID 34789018)
- Carrageenan inhibits the reaction [Raloxifene Hydrochloride results in increased activity of MPO protein] (PMID 15860553)
- Dexamethasone inhibits the reaction [Carrageenan results in increased activity of MPO protein] (PMID 23872256)
- Diclofenac inhibits the reaction [Carrageenan results in increased activity of MPO protein] (PMID 24412305)
- Ibuprofen inhibits the reaction [Carrageenan results in increased expression of MPO protein] (PMID 25451575)
- Indomethacin inhibits the reaction [Carrageenan results in increased expression of MPO mRNA] (PMID 34789018)
- manganese(III)-tetrakis(4-benzoic acid)porphyrin inhibits the reaction [Carrageenan results in increased activity of MPO protein] (PMID 9890637)
- N-(2-hydroxybenzoyl)tyramine inhibits the reaction [Carrageenan results in increased activity of MPO protein] (PMID 23872256)
- Thiazolidines analog inhibits the reaction [Carrageenan results in increased activity of MPO protein] (PMID 24412305)
- caffeic acid phenethyl ester inhibits the reaction [Carrageenan results in decreased expression of NFE2L2 mRNA] (PMID 34789018)
- Indomethacin inhibits the reaction [Carrageenan results in decreased expression of NFE2L2 mRNA] (PMID 34789018)
- procyanidin B2 inhibits the reaction [Carrageenan affects the localization of NFE2L2 protein] (PMID 28844677)
- caffeic acid phenethyl ester inhibits the reaction [Carrageenan results in increased expression of NFKB1 mRNA] (PMID 34789018)
- Indomethacin inhibits the reaction [Carrageenan results in increased expression of NFKB1 mRNA] (PMID 34789018)
- Dexamethasone inhibits the reaction [Carrageenan results in increased expression of NGF protein] (PMID 10653021)
- adelmidrol inhibits the reaction [Carrageenan results in increased expression of NOS2 protein] (PMID 18429935)
- caffeic acid phenethyl ester inhibits the reaction [Carrageenan results in increased expression of NOS2 mRNA] (PMID 34789018)
- Carrageenan inhibits the reaction [Raloxifene Hydrochloride results in increased expression of NOS2 protein] (PMID 15860553)
- Carrageenan promotes the reaction [Lipopolysaccharides results in increased expression of NOS2 mRNA] (PMID 22330755)
- Dexamethasone inhibits the reaction [Carrageenan results in increased expression of NOS2 mRNA] (PMID 27803785)
- Dexamethasone inhibits the reaction [Carrageenan results in increased expression of NOS2 protein] (PMID 7542281)
- Fluvoxamine inhibits the reaction [Carrageenan results in increased expression of NOS2 mRNA] (PMID 27803785)
- Indomethacin inhibits the reaction [Carrageenan results in increased expression of NOS2 mRNA] (PMID 34789018)
- procyanidin B2 inhibits the reaction [Carrageenan results in decreased expression of NQO1 protein] (PMID 28844677)
- [(N-(1-(((cyanoimino)(5-quinolinylamino) methyl) amino)-2,2-dimethylpropyl)-2-(3,4-dimethoxyphenyl)acetamide) binds to and results in decreased activity of P2RX7 protein] which results in decreased susceptibility to Carrageenan (PMID 16982702)
- adelmidrol inhibits the reaction [Carrageenan results in increased expression of PECAM1 protein] (PMID 18429935)
- arvelexin analog inhibits the reaction [Carrageenan results in increased expression of PTGES protein] (PMID 25451575)
- 2-(4-chloro-6-(2,3-dimethylphenylamino)pyrimidin-2-ylthio)octanoic acid inhibits the reaction [[Carrageenan results in increased activity of PTGES2 protein] which results in increased chemical synthesis of Dinoprostone] (PMID 19934399)
- [Carrageenan results in increased activity of PTGES2 protein] which results in increased chemical synthesis of Dinoprostone (PMID 19934399)
- 3-methylquercetin inhibits the reaction [Carrageenan results in increased expression of PTGS2 protein] (PMID 24337631)
- caffeic acid phenethyl ester inhibits the reaction [Carrageenan results in increased expression of PTGS2 mRNA] (PMID 34789018)
- Carrageenan inhibits the reaction [Raloxifene Hydrochloride results in increased expression of PTGS2 protein] (PMID 15860553)
- Dexamethasone inhibits the reaction [Carrageenan results in increased expression of PTGS2 mRNA] (PMID 27803785)
- dragon's blood inhibits the reaction [Carrageenan results in increased expression of PTGS2 protein] (PMID 22198006)
- Fluvoxamine inhibits the reaction [Carrageenan results in increased expression of PTGS2 mRNA] (PMID 27803785)
- Indomethacin inhibits the reaction [Carrageenan results in increased expression of PTGS2 mRNA] (PMID 34789018)
- isoquercitrin inhibits the reaction [Carrageenan results in increased expression of PTGS2 mRNA] (PMID 14654164)
- Ketorolac inhibits the reaction [N-(2-cyclohexyloxy-4-nitrophenyl)methanesulfonamide promotes the reaction [Carrageenan results in increased expression of PTGS2 protein]] (PMID 17258197)
- N-(2-cyclohexyloxy-4-nitrophenyl)methanesulfonamide promotes the reaction [Carrageenan results in increased expression of PTGS2 protein] (PMID 17258197)
- nimesulide promotes the reaction [Carrageenan results in increased expression of PTGS2 protein] (PMID 17258197)
- Quercetin inhibits the reaction [Carrageenan results in increased expression of PTGS2 mRNA] (PMID 14654164)
- Resveratrol inhibits the reaction [Carrageenan results in increased expression of PTGS2 mRNA] (PMID 18814970)
- Thioctic Acid inhibits the reaction [Carrageenan results in increased expression of PTGS2 mRNA] (PMID 19735303)
- triflusal inhibits the reaction [Carrageenan results in increased expression of PTGS2 protein] (PMID 10101034)
- caffeic acid phenethyl ester inhibits the reaction [Carrageenan results in increased expression of RELA protein] (PMID 34789018)
- IMMLG5521 inhibits the reaction [Carrageenan results in increased localization of RELA protein] (PMID 21549112)
- Indomethacin inhibits the reaction [Carrageenan results in increased expression of RELA protein] (PMID 34789018)
- imisopasem manganese inhibits the reaction [Carrageenan results in increased expression of SELP protein] (PMID 11181422)
- caffeic acid phenethyl ester inhibits the reaction [Carrageenan results in increased expression of STAT3 mRNA] (PMID 34789018)
- Indomethacin inhibits the reaction [Carrageenan results in increased expression of STAT3 mRNA] (PMID 34789018)
- 3-methylquercetin inhibits the reaction [Carrageenan results in increased expression of TNF protein] (PMID 23774260)
- adelmidrol inhibits the reaction [Carrageenan results in increased expression of TNF protein] (PMID 18429935)
- budlein A inhibits the reaction [Carrageenan results in increased secretion of TNF protein] (PMID 17320857)
- caffeic acid phenethyl ester inhibits the reaction [Carrageenan results in increased expression of TNF mRNA] (PMID 34789018)
- caffeic acid phenethyl ester inhibits the reaction [Carrageenan results in increased expression of TNF protein] (PMID 34789018)
- Dexamethasone inhibits the reaction [Carrageenan results in increased expression of TNF protein] (PMID 23872256)
- imisopasem manganese inhibits the reaction [Carrageenan results in increased expression of TNF protein] (PMID 11181422)
- IMMLG5521 inhibits the reaction [Carrageenan results in increased secretion of TNF protein] (PMID 21549112)
- Indomethacin inhibits the reaction [Carrageenan results in increased expression of TNF mRNA] (PMID 34789018)
- Indomethacin inhibits the reaction [Carrageenan results in increased expression of TNF protein] (PMID 34789018)
- isoquercitrin inhibits the reaction [Carrageenan results in increased expression of TNF protein] (PMID 14654164)
- N-(2-hydroxybenzoyl)tyramine inhibits the reaction [Carrageenan results in increased expression of TNF protein] (PMID 23872256)
- procyanidin B2 inhibits the reaction [Carrageenan results in increased expression of TNF protein] (PMID 28844677)
- Quercetin inhibits the reaction [Carrageenan results in increased expression of TNF protein] (PMID 14654164)
- Rutin inhibits the reaction [Carrageenan results in increased expression of TNF protein] (PMID 14654164)
- Thiazolidines analog inhibits the reaction [Carrageenan results in increased expression of TNF protein] (PMID 24412305)
- Dexamethasone inhibits the reaction [Carrageenan results in increased expression of VCAM1 mRNA] (PMID 27803785)
- Fluvoxamine inhibits the reaction [Carrageenan results in increased expression of VCAM1 mRNA] (PMID 27803785)

Effects on cell and tissue processes:
- adelmidrol inhibits the reaction [Carrageenan results in increased angiogenesis], in Tissues (PMID 18429935)
- adelmidrol inhibits the reaction [[Carrageenan results in increased angiogenesis] which results in increased expression of PECAM1 protein], in Tissues (PMID 18429935)
- adelmidrol inhibits the reaction [[Carrageenan results in increased angiogenesis] which results in increased hemoglobin biosynthetic process], in Tissues (PMID 18429935)
- Carrageenan results in increased angiogenesis, in Tissues (PMID 18429935)
- [Carrageenan results in increased angiogenesis] which results in increased expression of PECAM1 protein, in Tissues (PMID 18429935)
- [Carrageenan results in increased angiogenesis] which results in increased hemoglobin biosynthetic process, in Tissues (PMID 18429935)
- Carrageenan results in increased cell-cell adhesion, in Mesentery, Blood Vessels (PMID 28559105)
